EC 2.7.4.24: diphosphoinositol-pentakisphosphate 1-kinase

Reaction catalysed:
- 1D-myo-inositol hexakisphosphate + ATP = 1-diphospho-1D-myo-inositol 2,3,4,5,6-pentakisphosphate + ADP
- 5-diphospho-1D-myo-inositol 1,2,3,4,6-pentakisphosphate + ATP + H(+) = 1,5-bis(diphospho)-1D-myo-inositol 2,3,4,6-tetrakisphosphate + ADP
Other names: diphosphoinositol-pentakisphosphate 1/3-kinase; diphosphoinositol pentakisphosphate kinase; diphosphoinositol-pentakisphosphate kinase; PP-InsP5 kinase; PP-IP5 kinase
Comments:
- This enzyme is activated by osmotic shock.
- Ins(1,3,4,5,6)P5, 1D-myo-inositol diphosphate tetrakisphosphate and 1D-myo-inositol bisdiphosphate triphosphate are not substrates.
- The enzyme specifically phosphorylates the 1-position of the substrates.
- Formerly EC 2.7.1.155.
Class: Transferases (EC 2.-.-.-) > Transferring phosphorus-containing groups (EC 2.7.-.-) > Phosphotransferases with a phosphate group as acceptor (EC 2.7.4.-)
Rhea reactions: 5-diphospho-1D-myo-inositol 1,2,3,4,6-pentakisphosphate + ATP + H(+) = 1,5-bis(diphospho)-1D-myo-inositol 2,3,4,6-tetrakisphosphate + ADP (RHEA:10276); 1D-myo-inositol hexakisphosphate + ATP = 1-diphospho-1D-myo-inositol 2,3,4,5,6-pentakisphosphate + ADP (RHEA:37459)

Swiss-Prot proteins (16 in 12 organisms):
- Arabidopsis thaliana (Mouse-ear cress): VIP1 (F4J8C6), VIP2 (Q84WW3)
- Bos taurus (Bovine): PPIP5K1 (A7Z050)
- Caenorhabditis elegans: F46F11.1 (P91309)
- Drosophila melanogaster (Fruit fly): l(1)G0196 (Q9VR59)
- Homo sapiens (Human): PPIP5K1 (Q6PFW1), PPIP5K2 (O43314)
- Mus musculus (Mouse): Ppip5k1 (A2ARP1), Ppip5k2 (Q6ZQB6)
- Pongo abelii (Sumatran orangutan) (Pongo pygmaeus abelii): PPIP5K1 (Q5RDF1), PPIP5K2 (Q5REW0)
- Rattus norvegicus (Rat): Ppip5k1 (P0C644)
- Saccharomyces cerevisiae (strain ATCC 204508 / S288c) (Baker's yeast): VIP1 (Q06685)
- Schizosaccharomyces pombe (strain 972 / ATCC 24843) (Fission yeast): asp1 (O74429)
- Verticillium dahliae (strain VdLs.17 / ATCC MYA-4575 / FGSC 10137) (Verticillium wilt): ASP1 (G2XJV9)
- Xenopus laevis (African clawed frog): ppip5k2 (Q5XHF8)
